SynGO synapse annotation of GABRA2
Organism: Homo sapiens
Type: Gene Ontology causal activity model
Rationale: Electrophysiological characterisation of GABAA alpha 2 subunit overexpressed in HEK cells, with WC patch-clamp. rule: NAS_MFCC-BP rationale: Protein has voltage-gated ion channel activity and is localized in teh presynaptic membrane (show with high-resolution technique). The inference to term 'ligand-gated ion channel activity involved in regulation of presynaptic membrane potential (GO:0099507)' is trivial and non-controversial. Pinf_CC: [P23576] SyNGO ID 1267 (PMID:11168550, EM). Experimental description: No information found on species, also not in references to methods in older papers. 29/6/2018 Pim - I have selected 'human' as the species of the expressed protein. Since using a weaker NAS mechanism for annotation correct species assignment is not so important.

Annotated activities:
1. transmitter-gated monoatomic ion channel activity involved in regulation of postsynaptic membrane potential, enabled by GABRA2 [PMID 22711532]

Gene products: GABRA2